chorismate biosynthesis from 3-dehydroquinate (PWY-6163)

Organism: Pseudomonas aeruginosa PAO1
Source: PAMDB

Proteins
Chorismate synthase (aroC, PA1681); Shikimate kinase 1 (aroK, PA5039); Shikimate dehydrogenase (aroE, PA0025); 3-dehydroquinate dehydratase (aroQ1, PA4846); 3-dehydroquinate dehydratase dehydroquinase (aroQ2, PA0245)

Metabolites
Hydrogen ion; ADP; ATP; Water; NADPH; NADP+; phosphate; phosphoenolpyruvate; shikimate; 3-dehydroquinate; 3-dehydroshikimate; chorismate; Shikimate 3-phosphate; 5-enolpyruvyl-shikimate 3-phosphate